SWI6 (SGD:S000004172)
Organism: Saccharomyces cerevisiae S288C
Type: Gene Ontology causal activity model

Annotated activities:
- SWI6 acts in positive regulation of reciprocal meiotic recombination [mutant phenotype: PMID 9628912]
- SWI6 acts in positive regulation of transcription by RNA polymerase II [direct assay: PMID 9719633]
- SWI6 acts in positive regulation of transcription by RNA polymerase II (part of G1/S transition of mitotic cell cycle) [mutant phenotype: PMID 2649246]
- SWI6 acts in positive regulation of transcription by RNA polymerase II (part of cellular response to heat) [mutant phenotype: PMID 20641022]
- SWI6 has transcription coactivator activity [direct assay: PMID 9719633]
Other statements:
- SWI6 (located in cytoplasm) [direct assay: PMID 8590795]
- SWI6 (located in nucleus) [direct assay: PMID 12697814]
- SWI6 (part of MBF transcription complex) [direct assay: PMID 8372350]
- SWI6 (part of SBF transcription complex) [physical interaction: PMID 1465410]